NR0B2 (nuclear receptor subfamily 0, group B, member 2)
Signalling relations curated in SPIKE. Organism: Homo sapiens.

Upstream: HNF4A regulates (effect not stated) NR0B2 by transcription regulation [Shih 2001, PMID 11679424]
Interacts with: RARA (IP) [PMID 16713569]; HNF4A [PMID 10594021, 14672953]; RXRB (IP) [PMID 16189514]; RXRA (IP) [PMID 16189514]; NR1H3 (IP) [PMID 16189514]; ESR2 (IP) [PMID 16189514]; AR (IP) [PMID 11735420, 16713569]; NR1H2 (IP) [PMID 16189514]; PPARG (IP) [PMID 11696534, 16189514]